Protective Efficacy of Vitamins C and E on p,p′-DDT-Induced Cytotoxicity via the ROS-Mediated Mitochondrial Pathway and NFKB/FasL Pathway
Protective Efficacy of Vitamins C and E on p,p′-DDT-Induced Cytotoxicity via the ROS-Mediated Mitochondrial Pathway and NF-κB/FasL Pathway. Xiaoting Jin, et al. PLoS One. 2014;9(12):e113257. PMC4252254, Figure 10

ROS generation might play a critical role in the initiation of p,p′-DDT-induced apoptosis of human liver cells through two mechanisms, one was the mitochondria-mediated pathway including elevation of ROS, decrease in ΔΨm along with the cytochrome c release from mitochondria into the cytosol, and activation of the caspase 9 and 3 in our previous study; and the other was the elevation of ROS, which resulted in the activation of NF-κB and expression of FasL, then triggered FasL-dependent pathway in the present study.

Candidate Mus musculus genes, from OCR of the figure and alias matching: Fas, Bax, Fasl
